Drug: Remoxipride hydrochloride (USAN)
KEGG drug D02683

Properties
Formula: C16H23BrN2O3. HCl. H2O
Exact mass: 424.0764
Mol weight: 425.74

Efficacy
Antipsychotic, Dopamine D2 receptor antagonist

Targets
DRD2

Pathways of the targets
Neuroactive ligand-receptor interaction (hsa04080)
Gap junction (hsa04540)

Interactions
Drug interaction

Class
Neuropsychiatric agent
DG01478  Dopamine antagonist
DG01474  Dopamine D2-receptor antagonist
DG03200  Antipsychotic agent
DG01941  Benzamide antipsychotic

Classification
Anatomical Therapeutic Chemical (ATC) classification > N NERVOUS SYSTEM > N05 PSYCHOLEPTICS > N05A ANTIPSYCHOTICS > N05AL Benzamides > N05AL04 Remoxipride
Drug groups > Neuropsychiatric agent > DG01478  Dopamine antagonist > DG01474  Dopamine D2-receptor antagonist > DG00902  Remoxipride
Drug groups > Neuropsychiatric agent > DG03200  Antipsychotic agent > DG01941  Benzamide antipsychotic > DG00902  Remoxipride
Target-based classification of drugs > G Protein-coupled receptors > Rhodopsin family > Dopamine > DRD2

Comment
Benzamide derivative
ATC code: N05AL04
Chemical structure group: DG00902

Cross-references
CAS: 117591-79-4
PubChem: 17396852
LigandBox: D02683
NIKKAJI: J2.194.809H
